tRNA modification GTPase MnmE (gene MNME, UniProt Q4L2Z2, HMDBP13545)

Organism: Staphylococcus haemolyticus JCSC1435
EC: 3.6.-.-
Specific function: Exhibits a very high intrinsic GTPase hydrolysis rate. Involved in the addition of a carboxymethylaminomethyl (cmnm) group at the wobble position (U34) of certain tRNAs, forming tRNA-cmnm(5)s(2)U34.
Domains: MMR_HSR1 (PF01926), TrmE_N (PF10396), MnmE_helical (PF12631)

Associated metabolites:
Formyltetrahydrofolate

Gene Ontology:
Biological process: tRNA modification
Cellular component: cytoplasm
Molecular function: metal ion binding; GTPase activity; GTP binding

References:
PMID 16237012